The Annexin (Annexin) Family (TC 1.A.31)

Transporter Classification Database family. Class 1: Channels/Pores; subclass 1.A: α-Type Channels.

The annexins are a structurally conserved family of proteins characterized by reversible Ca2+-dependent intracellular membrane/phospholipid binding. Membrane association is critical for their proposed functions which include vesicle trafficking, membrane repair, membrane fusion and ion channel formation (McNeil et al., 2006). High-resolution crystal structures of the soluble forms of several annexins are available. These include hydra annexin XII and human annexin V. A low resolution structure is available for the membrane-bound Annexin 5 trimer (Oling et al, 2000). These proteins bind to surfaces of phosphatidylserine-containing phospholipid bilayers either in the presence of Ca2+ or under conditions of low pH (pH 5-6). Then they undergo major conformational changes involving three states: (1) soluble state (monomer) → (2) peripheral membrane-associated state (trimer) → (3) integral transmembrane channel state (hexamer). This last state requires major conformational changes with the formation of a putative polytopic, amphipathic channel. Ca2+ induces dimer, trimer and hexamer formation as well as phospholipid association. A helix-loop-helix structure in the soluble form is believed to be converted into one of the continuous transmembrane α-helices.

All annexins display a conserved core domain consisting of four homologous repeats, each of about 70 residues. Two of these repeat units may comprise a single Ca2+/phospholipid binding site. Some annexins (e.g., Annexin VI) are twice as large as others (e.g., Annexin X) because of an intragenic duplication. The ion channel properties of the integral membrane forms of annexins have been amply documented. However, it is not clear that channel activity explains all of their biological properties. For example, Annexin VI has been reported to modulate maxichloride channel currents as well as K+ and Ca2+ currents in different cell types, possibly by regulating the activities of other channels (Riquelme et al., 2004). Annexins are also called Lipocortins, Synexins, Endonexins and Calpactins. Most are 310-350 residues long.

Annexins comprise a large family with more than 100 sequenced proteins from over 45 species. They are found throughout the eukaryotic kingdoms. They have been subdivided into three groups: (1) tetradcore with short amino termini; (2) tetradcore with long amino termini; (3) octadcore with short amino termini. The core is a 34 kDa C-terminal domain of 4 repeats except for annexin VI which has 8 repeats. Each repeat is 70aas with an 'endonexin fold' with its identifying GXGTDE sequence. Each repeat forms a compact α-helical domain consisting of 5 α-helicies wound in a right-handed superhelix. The four domains are arranged in a flat cylindrical array with the hydrophilic channel in the center of the molecule. Ca2+ is preferred over other divalent cations, but both cations and anions can be transported.

At least one transport reaction catalyzed by annexin channels is:

ions (in) ions (out)